tRNA guanine (cpd11985) in ModelSEED biochemistry

formula C20H26N5O20P3R2, charge -4, mass 752.0

KEGG C01977

Consumed in:
- Base Q + tRNA guanine <=> Guanine + tRNA queuine (rxn06485, EC 2.4.2.29)
- S-Adenosyl-L-methionine + tRNA guanine <=> S-Adenosyl-homocysteine + H+ + tRNA containing N1-methylguanine (rxn11548)
- S-Adenosyl-L-methionine + tRNA guanine <=> S-Adenosyl-homocysteine + H+ + tRNA containing N2-methylguanine (rxn11549)
- S-Adenosyl-L-methionine + tRNA guanine <=> S-Adenosyl-homocysteine + tRNA containing N7-methylguanine (rxn11550, EC 2.1.1.33)
- S-Adenosyl-L-methionine + tRNA guanine <=> S-Adenosyl-homocysteine + H+ + tRNA containing 2'-O-methylguanosine (rxn11564, EC 2.1.1.34)
- tRNA guanine + 7-Aminomethyl-7-carbaguanine <=> Guanine + tRNA 7-aminomethyl-7-carbaguanine (rxn40082)